# Ferrochelatase deficiency
Organism: Homo sapiens
Source: DisGeNet, disease

Members (4):
1. AREG, BTC, EREG, FECH